OptFlux repository model iCY1106: Nucleotide Metabolism:Purine metabolism
Organism: an organism that the file does not name
110 reactions and 54 genes.

- H2O + ADP-D-ribose → 2 H+ + adenosine 5'-monophosphate + d-ribose 5-phosphate in the cytoplasm. ADP-ribose diphosphatase (EC 3.6.1.13), encoded by MA-073-302.
- 5-phospho-alpha-d-ribose 1-diphosphate + adenine ⇌ adenosine 5'-monophosphate + diphosphate in the cytoplasm. Adenine phosphoribosyltransferase (EC 2.4.2.7), encoded by MA-139-294.
- H+ + H2O + adenosine 5'-monophosphate → orthophosphate + adenosine in the cytoplasm. 5-nucleotidase (EC 3.1.3.5), encoded by MA-073-322.
- adenosine 5'-triphosphate + adenosine → H+ + adenosine 5'-diphosphate + adenosine 5'-monophosphate in the cytoplasm. Adenosine kinase (EC 2.7.1.20), encoded by MA-297-533.
- adenosine 5'-triphosphate + l-aspartate + 1-(5-phospho-d-ribosyl)-5-amino-4-imidazolecarboxylate ⇌ H+ + adenosine 5'-diphosphate + orthophosphate + (2s)-2-[5-amino-1-(5-phospho-beta-d-ribosyl)imidazole-4-carboxamido]succinic acid in the cytoplasm. phosphoribosylaminoimidazolesuccinocarboxamide synthase (EC 6.3.2.6), encoded by MA-297-243.
- adenosine 5'-triphosphate + GDP C10H12N5O11P2 ⇌ adenosine 5'-diphosphate + GTP C10H12N5O14P3 in the cytoplasm. Nucleoside diphosphate kinase (EC 2.7.4.6), encoded by MA-120-261.
- adenosine 5'-triphosphate + 2'-deoxyguanosine 5'-phosphate ⇌ adenosine 5'-diphosphate + 2'-deoxyguanosine 5'-diphosphate in the cytoplasm. Guanylate kinase (EC 2.7.4.8), encoded by (MA-067-55) or (MA-139-347).
- adenosine 5'-triphosphate + H+ + guanosine 5'-phosphate ⇌ adenosine 5'-diphosphate + GDP C10H12N5O11P2 in the cytoplasm. Guanylate kinase (EC 2.7.4.8), encoded by MA-139-347.
- adenosine 5'-diphosphate + reduced thioredoxin → H+ + H2O + oxidized thioredoxin + 2'-deoxyadenosine 5'-diphosphate in the cytoplasm. ribonucleoside-diphosphate reductase (EC 1.17.4.1), encoded by MA-120-138 and MA-055-211 and MA-128-69 and MA-323-58.
- adenosine 5'-triphosphate + H+ + 2'-deoxyadenosine 5'-diphosphate → adenosine 5'-diphosphate + 2'-deoxyadenosine 5'-triphosphate in the cytoplasm. Nucleoside diphosphate kinase (EC 2.7.4.6), encoded by MA-120-261.
- 2 adenosine 5'-diphosphate ⇌ adenosine 5'-triphosphate + H+ + adenosine 5'-monophosphate in the cytoplasm. Adenylate kinase (EC 2.7.4.3), encoded by (MA-072-330) or (MA-334-247).
- adenosine 5'-triphosphate + H2O + l-glutamine + xanthosine 5'-phosphate ⇌ 2 H+ + adenosine 5'-monophosphate + diphosphate + l-glutamate + guanosine 5'-phosphate in the cytoplasm. GMP synthase (EC 6.3.5.2), encoded by (MA-153-253) or (MA-101-532).
- H+ + H2O + adenosine 5'-monophosphate → ammonia + IMP in the cytoplasm. AMP deaminase (EC 3.5.4.6), encoded by MA-189-431.
- H+ + H2O + IMP → orthophosphate + inosine in the cytoplasm. 5-nucleotidase (EC 3.1.3.5), encoded by MA-073-322.
- orthophosphate + inosine → H+ + d-ribose 1-phosphate + hypoxanthine in the cytoplasm. purine-nucleoside phosphorylase (EC 2.4.2.1), encoded by (MA-173-30) or (MA-162-7).
- orthophosphate + deoxyinosine ⇌ H+ + 2-deoxy-d-ribose 1-phosphate + hypoxanthine in the cytoplasm. purine-nucleoside phosphorylase (EC 2.4.2.1), encoded by (MA-173-30) or (MA-162-7).
- orthophosphate + 2'-deoxyadenosine ⇌ H+ + 2-deoxy-d-ribose 1-phosphate + adenine in the cytoplasm. purine-nucleoside phosphorylase (EC 2.4.2.1), encoded by (MA-173-30) or (MA-162-7).
- H+ + 2-deoxy-d-ribose 1-phosphate + guanine ⇌ orthophosphate + deoxyguanosine in the cytoplasm. purine-nucleoside phosphorylase (EC 2.4.2.1), encoded by (MA-173-30) or (MA-162-7).
- orthophosphate + deoxyguanosine ⇌ H+ + H2O + 2'-deoxyguanosine 5'-phosphate in the cytoplasm. 5-nucleotidase (EC 3.1.3.5), encoded by (MA-073-322) or (MA-317-43).
- 5-phospho-alpha-d-ribose 1-diphosphate + hypoxanthine → diphosphate + IMP in the cytoplasm. Hypoxanthine phosphoribosyltransferase (EC 2.4.2.8), encoded by MA-090-8.
- H2O + nad+ + IMP → H+ + NADH + xanthosine 5'-phosphate in the cytoplasm. IMP dehydrogenase (EC 1.1.1.205), encoded by MA-213-65.
- H+ + H2O + xanthosine 5'-phosphate → orthophosphate + xanthosine in the cytoplasm. 5-nucleotidase (EC 3.1.3.5), encoded by MA-073-322.
- orthophosphate + xanthosine ⇌ H+ + d-ribose 1-phosphate + xanthine in the cytoplasm. purine-nucleoside phosphorylase (EC 2.4.2.1), encoded by (MA-173-30) or (MA-162-7).
- orthophosphate + guanosine ⇌ H+ + d-ribose 1-phosphate + guanine in the cytoplasm. purine-nucleoside phosphorylase (EC 2.4.2.1), encoded by (MA-173-30) or (MA-162-7).
- H+ + H2O + guanine → ammonia + xanthine in the cytoplasm. guanine deaminase (EC 3.5.4.3), encoded by MA-139-151.
- H2O + nad+ + xanthine → H+ + NADH + urate;uric acid in the cytoplasm. xanthine dehydrogenase (EC 1.17.1.4), encoded by MA-326-86.
- H2O + oxygen + urate;uric acid → hydrogen peroxide + 5-hydroxyisourate in the cytoplasm. urate oxidase (EC 1.7.3.3), encoded by (MA-073-134) or (MA-139-57).
- H2O + oxygen + xanthine → hydrogen peroxide + urate;uric acid in the cytoplasm. xanthine oxidase (EC 1.17.3.2), encoded by MA-326-86.
- 5-phospho-alpha-d-ribose 1-diphosphate + guanine ⇌ diphosphate + guanosine 5'-phosphate in the cytoplasm. adenine phosphoribosyltransferase/Hypoxanthine phosphoribosyltransferase (EC 2.4.2.7, 2.4.2.8), encoded by (MA-139-294) or (MA-090-8).
- H+ + H2O + guanosine 5'-phosphate → orthophosphate + guanosine in the cytoplasm. 5-nucleotidase (EC 3.1.3.5), encoded by MA-073-322.
- H+ + GTP C10H12N5O14P3 + guanosine 5'-phosphate → H2O + P1,P4-Bis(5-guanosyl) tetraphosphate in the cytoplasm. bis(5-nucleosyl)-tetraphosphatase (asymmetrical) (EC 3.6.1.17), encoded by MA-184-344.
- H+ + H2O + guanosine 5'-phosphate → orthophosphate + guanosine in the cytoplasm. 5-nucleotidase (EC 3.1.3.5), encoded by (MA-073-322) or (MA-317-43).
- H2O + P1,P4-Bis(5'-xanthosyl) tetraphosphate ⇌ 2 H+ + xanthosine 5'-phosphate + xanthosine 5'-triphosphate in the cytoplasm. bis(5-nucleosyl)-tetraphosphatase (asymmetrical) (EC 3.6.1.17), encoded by MA-184-344.
- H2O + xanthosine 5'-triphosphate → diphosphate + xanthosine 5'-phosphate in the cytoplasm. dITP/XTP pyrophosphatase (EC 3.6.1.19), encoded by MA-326-43.
- 1-(5'-phosphoribosyl)-5-formamido-4-imidazolecarboxamide ⇌ H2O + IMP in the cytoplasm. 5-aminoimidazole-4-carboxamide ribonucleotide (AICAR) transformylase / IMP cyclohydrolase (EC 3.5.4.10), encoded by MA-072-90.
- H2O + nad+ + hypoxanthine → H+ + NADH + xanthine in the cytoplasm. Xanthine dehydrogenase (EC 1.17.1.4), encoded by MA-326-86.
- H2O + oxygen + hypoxanthine → hydrogen peroxide + xanthine in the cytoplasm. xanthine oxidase (EC 1.17.3.2), encoded by MA-326-86.
- H2O + P1,P3-Bis(5'-adenosyl) triphosphate ⇌ H+ + adenosine 5'-diphosphate + adenosine 5'-monophosphate in the cytoplasm. bis(5-adenosyl)-triphosphatase (EC 3.6.1.29), encoded by MA-334-163.
- adenosine 5'-triphosphate + 2'-deoxyadenosine 5'-phosphate ⇌ adenosine 5'-diphosphate + 2'-deoxyadenosine 5'-diphosphate in the cytoplasm. adenylate kinase (EC 2.7.4.3), encoded by (MA-072-330) or (MA-334-247).
- adenosine 5'-triphosphate + adenosine 5'-diphosphate ⇌ orthophosphate + P(1),P(4)-bis(5-adenosyl) tetraphosphate in the cytoplasm. ATP adenylyltransferase (EC 2.7.7.53), encoded by MA-139-86.
- H2O + P(1),P(4)-bis(5-adenosyl) tetraphosphate → adenosine 5'-triphosphate + H+ + adenosine 5'-monophosphate in the cytoplasm. bis(5-nucleosyl)-tetraphosphatase (asymmetrical) (EC 3.6.1.17), encoded by MA-184-344.
- adenosine 5'-triphosphate + glycine + 5-phospho-d-ribosylamine → adenosine 5'-diphosphate + orthophosphate + 5'-phosphoribosylglycinamide in the cytoplasm. phosphoribosylamine-glycine ligase (EC 6.3.4.13), encoded by MA-153-584.
- 5'-phosphoribosylglycinamide + 10-formyltetrahydrofolate → H+ + tetrahydrofolate + 5'-phosphoribosyl-n-formylglycinamide in the cytoplasm. Phosphoribosylglycinamide formyltransferase (EC 2.1.2.2), encoded by MA-120-398.
- adenosine 5'-triphosphate + H2O + l-glutamine + 5'-phosphoribosyl-n-formylglycinamide → adenosine 5'-diphosphate + orthophosphate + l-glutamate + 2-formamido-n(1)-(5-phospho-d-ribosyl)acetamidine in the cytoplasm. phosphoribosylformylglycinamidine synthase (EC 6.3.5.3), encoded by MA-320-114.
- adenosine 5'-triphosphate + 2-formamido-n(1)-(5-phospho-d-ribosyl)acetamidine → adenosine 5'-diphosphate + orthophosphate + 5-amino-1-(5-phospho-d-ribosyl)imidazole in the cytoplasm. phosphoribosylformylglycinamidine cyclo-ligase (EC 6.3.3.1), encoded by MA-153-584.
- H+ + 1-(5-phospho-d-ribosyl)-5-amino-4-imidazolecarboxylate ⇌ CO2 + 5-amino-1-(5-phospho-d-ribosyl)imidazole in the cytoplasm. phosphoribosylaminoimidazole carboxylase (EC 4.1.1.21), encoded by MA-268-29.
- adenosine 5'-triphosphate + CDP C9H12N3O11P2 → adenosine 5'-diphosphate + CTP C9H12N3O14P3 in the cytoplasm. Nucleoside diphosphate kinase (EC 2.7.4.6), encoded by MA-120-261.
- adenosine 5'-triphosphate + 2'-deoxycytidine 5'-diphosphate → adenosine 5'-diphosphate + 2'-deoxycytidine 5'-triphosphate in the cytoplasm. Nucleoside diphosphate kinase (EC 2.7.4.6), encoded by MA-120-261.
- adenosine 5'-triphosphate + 2'-deoxyguanosine 5'-diphosphate → adenosine 5'-diphosphate + 2'-deoxyguanosine 5'-triphosphate in the cytoplasm. Nucleoside diphosphate kinase (EC 2.7.4.6), encoded by MA-120-261.
- H2O + 2'-deoxyguanosine 5'-triphosphate → diphosphate + 2'-deoxyguanosine 5'-phosphate in the cytoplasm. dITP/XTP pyrophosphatase (EC 3.6.1.19), encoded by MA-326-43.
- adenosine 5'-triphosphate + deoxythymidine 5'-diphosphate → adenosine 5'-diphosphate + deoxythymidine 5'-triphosphate in the cytoplasm. Nucleoside diphosphate kinase (EC 2.7.4.6), encoded by MA-120-261.
- adenosine 5'-triphosphate + 2'-deoxyuridine 5'-diphosphate → adenosine 5'-diphosphate + 2'-deoxyuridine 5'-triphosphate in the cytoplasm. nucleoside-diphosphate kinase (EC 2.7.4.6), encoded by MA-120-261.
- adenosine 5'-triphosphate + IDP C10H11N4O11P2 → adenosine 5'-diphosphate + inosine triphosphate in the cytoplasm. Nucleoside diphosphate kinase (EC 2.7.4.6), encoded by MA-120-261.
- H2O + inosine triphosphate → H+ + diphosphate + IMP in the cytoplasm. dITP/XTP pyrophosphatase (EC 3.6.1.19), encoded by MA-326-43.
- adenosine 5'-triphosphate + UDP C9H11N2O12P2 → H+ + adenosine 5'-diphosphate + uridine 5'-triphosphate in the cytoplasm. Nucleoside diphosphate kinase (EC 2.7.4.6), encoded by MA-120-261.
- H2O + P1,P4-Bis(5'-uridyl) tetraphosphate ⇌ H+ + uridine 5'-triphosphate + uridine 5'-monophosphate in the cytoplasm. bis(5-nucleosyl)-tetraphosphatase (asymmetrical) (EC 3.6.1.17), encoded by MA-184-344.
- H+ + H2O + uridine 5'-monophosphate → orthophosphate + uridine in the cytoplasm. 5-nucleotidase (EC 3.1.3.5), encoded by MA-073-322.
- adenosine 5'-triphosphate → diphosphate + cyclic-AMP in the cytoplasm. Adenylate cyclase (EC 4.6.1.1), encoded by (MA-189-7) or (MA-320-194) or (MA-139-7).
- H2O + cyclic-AMP → H+ + adenosine 5'-monophosphate in the cytoplasm. 3,5-cyclic-nucleotide phosphodiesterase (EC 3.1.4.17), encoded by MA-210-100.
- adenosine 5'-triphosphate + 5'-adenylyl sulfate → H+ + adenosine 5'-diphosphate + 3'-phospho-5'-adenylyl sulfate in the cytoplasm. ATP adenylyltransferase (EC 2.7.1.25), encoded by MA-120-365.
- H2O + 3'-phospho-5'-adenylyl sulfate → H+ + sulfate + adenosine 3',5'-bisphosphate in the cytoplasm. adenosine 3,5-bisphosphate,sulfite:oxidized-thioredoxin oxidoreductase (EC 3.6.1.9), no gene assigned.
- (2s)-2-[5-amino-1-(5-phospho-beta-d-ribosyl)imidazole-4-carboxamido]succinic acid ⇌ fumarate + 5-amino-1-(5-phospho-d-ribosyl)imidazole-4-carboxamide in the cytoplasm. adenylosuccinate lyase (EC 4.3.2.2), encoded by MA-213-539.
- 5-amino-1-(5-phospho-d-ribosyl)imidazole-4-carboxamide + 10-formyltetrahydrofolate → tetrahydrofolate + 1-(5'-phosphoribosyl)-5-formamido-4-imidazolecarboxamide in the cytoplasm. phosphoribosylaminoimidazolecarboxamide formyltransferase (EC 2.1.2.3), encoded by MA-072-90.
- H+ + H2O + adenosine → ammonia + inosine in the cytoplasm. Adenosine deaminase (EC 3.5.4.4), encoded by MA-334-459.
- H2O + H+ + 2'-deoxyguanosine 5'-phosphate → orthophosphate + deoxyguanosine in the extracellular. 5-nucleotidase (EC 3.1.3.5), encoded by (MA-317-43) or (MA-073-322).
- H2O + H+ + deoxythymidine 5'-phosphate → orthophosphate + thymidine in the extracellular. 5-nucleotidase (EC 3.1.3.5), encoded by (MA-317-43) or (MA-073-322).
- H2O + H+ + IMP → orthophosphate + inosine in the extracellular. 5-nucleotidase (EC 3.1.3.5), encoded by (MA-317-43) or (MA-073-322).
- H2O + H+ + uridine 5'-monophosphate → orthophosphate + uridine in the extracellular. 5-nucleotidase (EC 3.1.3.5), encoded by (MA-317-43) or (MA-073-322).
- H2O + H+ + xanthosine 5'-phosphate → orthophosphate + xanthosine in the extracellular. 5-nucleotidase (EC 3.1.3.5), encoded by (MA-317-43) or (MA-073-322).
- H+ + H2O + deoxythymidine 5'-phosphate → orthophosphate + thymidine in the cytoplasm. 5-nucleotidase (EC 3.1.3.5), encoded by MA-073-322.
- H+ + H2O + 2'-deoxyadenosine 5'-phosphate → orthophosphate + 2'-deoxyadenosine in the cytoplasm. 5-nucleotidase (EC 3.1.3.5), encoded by MA-073-322.
- H2O + H+ + 2'-deoxyadenosine 5'-phosphate → orthophosphate + 2'-deoxyadenosine in the extracellular. 5-nucleotidase (EC 3.1.3.5), encoded by (MA-317-43) or (MA-073-322).
- orthophosphate + deoxyuridine → H+ + 2-deoxy-d-ribose 1-phosphate + uracil in the cytoplasm. Purine-nucleoside phosphorylase (EC 2.4.2.1), encoded by (MA-173-30) or (MA-162-7).
- nad+ + H2O + IMP → NADH + H+ + xanthosine 5'-phosphate in the mitochondrion. IMP dehydrogenase (EC 1.1.1.205), encoded by MA-153-115.
- H2O + GTP C10H12N5O14P3 → H+ + diphosphate + guanosine 5'-phosphate in the cytoplasm. dITP/XTP pyrophosphatase (EC 3.6.1.19), encoded by MA-326-43.
- H2O + 2'-deoxyinosine 5'-triphosphate → H+ + diphosphate + 2'-deoxy-5'-inosinic acid in the cytoplasm. dITP/XTP pyrophosphatase (EC 3.6.1.19), encoded by MA-326-43.
- H2O + nad+ + hypoxanthine → H+ + NADH + xanthine in the peroxisome. Xanthine dehydrogenase (EC 1.17.1.4), encoded by MA-326-86.
- H2O + nad+ + xanthine → H+ + NADH + urate;uric acid in the peroxisome. xanthine dehydrogenase (EC 1.17.1.4), encoded by MA-326-86.
- H2O + oxygen + xanthine → hydrogen peroxide + urate;uric acid in the peroxisome. xanthine oxidase (EC 1.17.3.2), encoded by MA-326-86.
- H2O + oxygen + hypoxanthine → hydrogen peroxide + xanthine in the peroxisome. xanthine oxidase (EC 1.17.3.2), encoded by MA-326-86.
- H2O + adenosine 5'-triphosphate + xanthosine 5'-phosphate + l-glutamine ⇌ 2 H+ + guanosine 5'-phosphate + l-glutamate + adenosine 5'-monophosphate + diphosphate in the extracellular. GMP synthase (EC 6.3.5.2), encoded by MA-101-532.
- H2O + H+ + guanosine 5'-phosphate → orthophosphate + guanosine in the extracellular. 5-nucleotidase (EC 3.1.3.5), encoded by (MA-317-43) or (MA-073-322).
- reduced thioredoxin + CDP C9H12N3O11P2 → H+ + H2O + oxidized thioredoxin + 2'-deoxycytidine 5'-diphosphate in the cytoplasm. ribonucleoside-diphosphate reductase (EC 1.17.4.1), encoded by MA-120-138 and MA-055-211 and MA-128-69 and MA-323-58.
- GDP C10H12N5O11P2 + reduced thioredoxin → H+ + H2O + oxidized thioredoxin + 2'-deoxyguanosine 5'-diphosphate in the cytoplasm. ribonucleoside-diphosphate reductase (EC 1.17.4.1), encoded by MA-120-138 and MA-055-211 and MA-128-69 and MA-323-58.
- H2O + guanosine 3'-diphosphate 5'-triphosphate ⇌ orthophosphate + guanosine 3',5'-bis(diphosphate) in the cytoplasm. exopolyphosphatase (EC 3.6.1.11), encoded by MA-055-320.
- H2O + 3',5'-cyclic CMP → H+ + cytidine-5'-monophosphate in the cytoplasm. 3,5-cyclic-nucleotide phosphodiesterase (EC 3.1.4.17), encoded by MA-210-100.
- H2O [mitochondrion] + 5-hydroxyisourate [mitochondrion] → H+ [cytoplasm] + 5-hydroxy-2-oxo-4-ureido-2,5-dihydro-1H imidazole-5-carboxylate [mitochondrion]. 5-hydroxyisourate hydrolase (EC 3.5.2.17), encoded by (MA-090-153) or (MA-297-210).
- H+ + 5-hydroxy-2-oxo-4-ureido-2,5-dihydro-1H imidazole-5-carboxylate → CO2 + (R)-Allantoin in the cytoplasm. no ec, no gene assigned.
- (R)-Allantoin ⇌ (S)-Allantoin in the cytoplasm. unknown (EC 5.1.99.3), no gene assigned.
- H2O + (S)-Allantoin → H+ + allantoate in the cytoplasm. Allantoinase (EC 3.5.2.5), encoded by MA-090-220.
- H2O + allantoate → Urea + (S)-Ureidoglycolate in the cytoplasm. allantoicase (EC 3.5.3.4), encoded by (MA-055-146) or (MA-055-309) or (MA-112-133) or (MA-101-60).
- 2 H+ + H2O + (S)-Ureidoglycolate ⇌ CO2 + 2 ammonia + glyoxylate in the cytoplasm. ureidoglycolate hydrolase (EC 3.5.3.19), encoded by MA-189-214.
- GTP C10H12N5O14P3 → diphosphate + 3',5'-cyclic GMP in the cytoplasm. Adenylate cyclase (EC 4.6.1.1), encoded by (MA-189-7) or (MA-320-194) or (MA-139-7).
- H2O + 3',5'-cyclic GMP → H+ + guanosine 5'-phosphate in the cytoplasm. 3,5-cyclic-nucleotide phosphodiesterase (EC 3.1.4.17), encoded by MA-210-100.
- H+ + H2O + 5'-Deoxyadenosine → ammonia + deoxyinosine in the cytoplasm. Adenosine deaminase (EC 3.5.4.4), encoded by MA-334-459.
- H2O + GTP C10H12N5O14P3 → orthophosphate + GDP C10H12N5O11P2 in the cytoplasm. Transmembrane GTPase, encoded by MA-055-62.
- adenosine 5'-triphosphate + CDP C9H12N3O11P2 → adenosine 5'-diphosphate + CTP C9H12N3O14P3 in the mitochondrion. Nucleoside diphosphate kinase (EC 2.7.4.6), encoded by MA-297-445.
- adenosine 5'-triphosphate + 2'-deoxyguanosine 5'-phosphate ⇌ adenosine 5'-diphosphate + 2'-deoxyguanosine 5'-diphosphate in the mitochondrion. Guanylate kinase (EC 2.7.4.8), encoded by MA-067-55.
- adenosine 5'-triphosphate + H+ + guanosine 5'-phosphate ⇌ adenosine 5'-diphosphate + GDP C10H12N5O11P2 in the mitochondrion. Guanylate kinase (EC 2.7.4.8), encoded by MA-067-55.
- 2 adenosine 5'-diphosphate ⇌ adenosine 5'-triphosphate + adenosine 5'-monophosphate + H+ in the mitochondrion. Adenylate kinase (EC 2.7.4.3), encoded by MA-072-330.
- adenosine 5'-triphosphate + H+ + 2'-deoxyadenosine 5'-diphosphate → adenosine 5'-diphosphate + 2'-deoxyadenosine 5'-triphosphate in the mitochondrion. Nucleoside diphosphate kinase (EC 2.7.4.6), encoded by MA-297-445.
- adenosine 5'-triphosphate + 2'-deoxyadenosine 5'-phosphate ⇌ adenosine 5'-diphosphate + 2'-deoxyadenosine 5'-diphosphate in the mitochondrion. adenylate kinase (EC 2.7.4.3), encoded by MA-072-330.
- adenosine 5'-triphosphate + 2'-deoxycytidine 5'-diphosphate → adenosine 5'-diphosphate + 2'-deoxycytidine 5'-triphosphate in the mitochondrion. Nucleoside diphosphate kinase (EC 2.7.4.6), encoded by MA-297-445.
- adenosine 5'-triphosphate + 2'-deoxyguanosine 5'-diphosphate → adenosine 5'-diphosphate + 2'-deoxyguanosine 5'-triphosphate in the mitochondrion. Nucleoside diphosphate kinase (EC 2.7.4.6), encoded by MA-297-445.
- adenosine 5'-triphosphate + deoxythymidine 5'-diphosphate → adenosine 5'-diphosphate + deoxythymidine 5'-triphosphate in the mitochondrion. Nucleoside diphosphate kinase (EC 2.7.4.6), encoded by MA-297-445.
- adenosine 5'-triphosphate + 2'-deoxyuridine 5'-diphosphate → adenosine 5'-diphosphate + 2'-deoxyuridine 5'-triphosphate in the mitochondrion. nucleoside-diphosphate kinase (EC 2.7.4.6), encoded by MA-297-445.
- adenosine 5'-triphosphate + GDP C10H12N5O11P2 → adenosine 5'-diphosphate + GTP C10H12N5O14P3 in the mitochondrion. Nucleoside diphosphate kinase (EC 2.7.4.6), encoded by MA-297-445.
- adenosine 5'-triphosphate + IDP C10H11N4O11P2 → adenosine 5'-diphosphate + inosine triphosphate in the mitochondrion. Nucleoside diphosphate kinase (EC 2.7.4.6), encoded by MA-297-445.
- adenosine 5'-triphosphate + UDP C9H11N2O12P2 → adenosine 5'-diphosphate + uridine 5'-triphosphate in the mitochondrion. Nucleoside diphosphate kinase (EC 2.7.4.6), encoded by MA-297-445.
- adenosine 5'-triphosphate + 5'-adenylyl sulfate → H+ + adenosine 5'-diphosphate + 3'-phospho-5'-adenylyl sulfate in the mitochondrion. ATP adenylyltransferase (EC 2.7.1.25), encoded by MA-120-365.